Pathway figure: The altered metabolic pathways in the CPP group as compared with the control group
Paper: Urinary Metabolite Markers of Precocious Puberty. Ying Qi, et al. Mol Cell Proteomics. 2012 Jan;11(1):M111.011072. PMC3270102, F4

Caption: The altered metabolic pathways in the CPP group as compared with the control group. ↑ represents significantly elevated concentration of metabolites in the CPP group, whereas ↓ represents significantly lowered concentration of metabolites in the CPP group as compared with the control group. A, catecholamine metabolic pathway. B, tryptophan metabolic pathway. C, TCA cycle.
